A compound

[Properties]
  Formula: C27H39NO7
  Exact mass: 489.2727
  Mol weight: 489.60
  Sequence: 0 Xpa  1 Man  2 Mtd  3 Mtk  4 Mtk  5 Mad  6 Mae  7 Mad  8 Man
  Type: PK
  Organism: Streptomyces platensis

Name of this compound: Isomigrastatin
KEGG compound C15846

[Cross-references]
  PubChem: 47205166
  ChEBI: 80125
  KNApSAcK: C00015180
  J-GLOBAL: J2.223.247I
